Lipopolysaccharide biosynthesis in Ralstonia nicotianae (strain ATCC BAA-1114 / GMI1000) (Ralstonia solanacearum)

Class: Bacterial outer membrane biogenesis

Member: 2-dehydro-3-deoxyphosphooctonate aldolase, gene kdsA (RSc1127), UniProt Q8Y0B7, EC 2.5.1.55
  D-arabinose 5-phosphate + phosphoenolpyruvate + H2O = 3-deoxy-alpha-D-manno-2-octulosonate-8-phosphate + phosphate [RHEA:14053]
  Location: Cytoplasm
  Evidence for the pathway: by sequence model
Member: 3-deoxy-manno-octulosonate cytidylyltransferase, gene kdsB (RSc2532), UniProt Q8XWE2, EC 2.7.7.38
  3-deoxy-alpha-D-manno-oct-2-ulosonate + CTP = CMP-3-deoxy-beta-D-manno-octulosonate + diphosphate [RHEA:23448]
  Location: Cytoplasm
  Evidence for the pathway: by sequence model
